Relations between molecules in a Homo sapiens pathway from INOH.
These relations were computed from reaction records, so a cited paper may support only one of the underlying steps. Where INOH names a whole class, such as kinases, every member is listed, tested or not.

Each of D-Mannose 6-phosphate, D-Mannose 1-phosphate is consumed under control of PGM2, PMM1, PMM2.
D-Mannose 6-phosphate is used to produce D-Mannose 1-phosphate.
D-Mannose 1-phosphate is used to produce D-Mannose 6-phosphate.
Each of PGM2, PMM1, PMM2 controls production of D-Mannose 1-phosphate, D-Mannose 6-phosphate.

Genes (3): PGM2, PMM1, PMM2
Small molecules (2): D-Mannose 1-phosphate; D-Mannose 6-phosphate

Pathway: D-Mannose 1-phosphate = D-Mannose 6-phosphate ( Fructose and Mannose metabolism )